Exchange and demand reactions in Schizosaccharomyces pombe
Subsystem of OptFlux repository model SpoMBEL1693, a genome-scale metabolic model of Schizosaccharomyces pombe. It holds 69 reactions.

Boundary reactions, cytosol, leaves the system: a_2mbac; Acetic ester C4H8O2; Isoamyl acetate C7H14O2; Isobutyl acetate C6H12O2; N N bisformyl dityrosine C20H22N2O8; NH4; Phenethyl acetate C10H12O2; Putrescine; PYR; SO3.
Boundary reactions, cytosol, both ways: a_2mbald; a_2mbtoh; a_2mppal; a_3c3hmp; a_3mbald; R R 2 3 Butanediol C4H10O2; Glyoxylate; Glycerol; Isoamyl alcohol C5H12O; Isobutyl alcohol C4H10O; Indole 3 acetaldehyde C10H9NO; Indole 3 ethanol C10H11NO; NADP; OAA; PACAL; Taurine C2H7NO3S.
Boundary reactions, extracellular space, both ways: a_2phETOH; a_3mop; L Arabinitol C5H12O5; ACAL; AC; arabD; arab; CO2; dTTP; Episterol C28H46O; Ergosterol C28H44O; Ethanolamine; ETOH; Fecosterol C28H46O; FORM; Sn-Glycero-3-phosphocholine; g3Pi; D-Glucosamine 6-phosphate; Glycolaldehyde; H2O; Lanosterol C30H50O; Nicotinate; NH4; O2; Adenosine 3',5'-bisphosphate; sbtD; sbt; srb; C140; Xanthine; xylD; Xylitol C5H12O5.
Boundary reactions, extracellular space, leaves the system: Allantoin; Allantoate; Fe2+; GLC; Oxidized glutathione; Reduced glutathione; C160; C161; C180; C181; SO4.